Allosteric Modulation of Adenosine A2A Receptors as a New Therapeutic Avenue
Allosteric Modulation of Adenosine A2A Receptors as a New Therapeutic Avenue. Mustafa Korkutata, et al. Int J Mol Sci. 2022 Feb;23(4):2101. PMC8880556, F1

Neuronal A2AR signaling cascades. A2AR is a Gs(olf)-protein-coupled receptor involved in various physiologic processes. (1) The allosteric modulation sites may be pharmacologically relevant for avoiding adverse effects on the cardiovascular and other peripheral systems. (2) Binding of adenosine and an allosteric modulator to A2ARs enhances the activation of cyclic adenosine monophosphate (cAMP) and protein kinase A (PKA), resulting in the phosphorylation of calcium ion channels and increased influx of Ca+2 into the cytoplasm. (3) The PKA pathway also promotes neural progenitor cell (NPC) survival, proliferation, and differentiation; and activation of the mitogen-activated protein (MAP)-kinase pathway. (4) PKA-mediated phosphorylation of the cAMP-responsive element binding protein 1 (CREB-1) regulates the expression of genes such as c-fos, enkephalin (ENK), neurotensin, and zinc finger protein 268 (zif268). (5) The secretion of brain-derived neurotrophic factor (BDNF) and activation of tropomyosin receptor kinase B (TrkB) receptors in response to A2AR activation in hippocampal neurons may be relevant for cognitive functions such as learning and memory. (6) A2AR activation may be a counter mechanism to control the activation and expression of dopamine D2 receptors (D2Rs). Long-term imbalance of D2R signaling leads to impairments in cognitive and motor functions and the development of Parkinson’s and Huntington’s diseases. (7) Activation of A2AR in the nucleus accumbens increases slow-wave sleep in mice. Solid black arrows represent the primary signaling pathway of A2ARs, and dashed black arrows represent secondary signaling pathways. A: Adenosine; D: Dopamine.

Candidate Homo sapiens genes, from OCR of the figure and alias matching: CREB1, BDNF, FOS, NPC1, ADCY1, ADCY2, ADCY3, ADCY4, ADCY5, ADCY6, ADCY7, ADCY8, ADCY9, ADCY10, PRKAR1A, PRKAR1B, PRKAR2A, PRKAR2B, PRKACA, PRKACB, PRKACG, BDNF-AS, GPR132, EGR1, NTRK2, MAPK1, MAPK3, MAPK11, MAPK12, MAPK13, MAPK14, MAPK8, MAPK9, MAPK10, EPHB2, WASF1, DRD2
